Canonical miRNA biogenesis pathway and the synthesis of hsa-miR-128–1 and hsa-miR-128–2
MicroRNA-128–3p as a promising target in neuropsychiatric disorders: From epigenetics to pharmacological intervention. Anuj K. Verma, et al. Biomed Pharmacother. 2025 Oct;191(NA). PMC12478519, F1

Canonical miRNA biogenesis pathway and the synthesis of hsa-miR-128–1 and hsa-miR-128–2. (A) miRNA genes are transcribed by RNA polymerase II, generating primary miRNA (pri-miRNA). The pri-miRNA is subsequently processed by the microprocessor complex, consisting of DROSHA and DGCR8, to produce precursor miRNA (pre-miRNA). The pre-miRNA is then transported to the cytoplasm via Exportin-5, where the Dicer enzyme cleaves the terminal loop, yielding a mature miRNA duplex. This duplex is loaded onto an Argonaute (Ago1–4) protein complex, where the passenger strand is removed, resulting in a functional, single-stranded mature miRNA (depicted in blue). (B) The human hsa-miR-128–1 gene is located within the intronic region of the R3HDM1 protein-coding gene on chromosome 2, whereas hsa-miR-128–2 is embedded within the intronic region of the ARPP-21 gene on chromosome 3. Both miRNA genes are transcribed by RNA polymerase II/III, producing pri-miR-128–1 and pri-miR-128–2, respectively. These primary transcripts undergo processing by the microprocessor complex (DROSHA and DGCR8) to generate precursor miRNAs (pre-miR-128–1 and pre-miR-128–2), which are then transported to the cytoplasm by Exportin-5. In the cytoplasm, the Dicer enzyme removes the terminal loop, producing mature miRNA duplexes. These duplexes are subsequently loaded onto Argonaute proteins, where strand separation occurs, leading to the formation of mature single-stranded hsa-miR-128–1 (blue) and hsa-miR-128–2 (red)

Automatic matches of the figure's words to Homo sapiens gene names (unchecked): DGCR8, DROSHA, AGO2, AGO3, AGO4, AGO1
